FAS2 (SGD:S000006152)
Organism: Saccharomyces cerevisiae S288C
Type: Gene Ontology causal activity model

Annotated activities:
- FAS2 has 3-oxoacyl-[acyl-carrier-protein] reductase (NADPH) activity [PMID 365179]
- FAS2 has 3-oxoacyl-[acyl-carrier-protein] synthase activity [PMID 1100391]
- FAS2 has holo-[acyl-carrier-protein] synthase activity [PMID 10785388]
- FAS2 acts in long-chain fatty acid biosynthetic process [PMID 1735446]
Other statements:
- FAS2 (contributes to fatty acid synthase activity) [PMID 65153]
- FAS2 (located in cytosol) [PMID 26928762]
- FAS2 (located in mitochondrion) [PMID 14576278]
- FAS2 (part of fatty acid synthase complex) [PMID 65153]